3,24-dioxocholest-4-en-26-oyl-CoA (cpd24001) in ModelSEED biochemistry

formula C48H70N7O19P3S, charge -4, mass 1177.0; SMILES CC(C(=O)CC[C@@H](C)[C@H]1CC[C@H]2[C@@H]3CCC4=CC(=O)CC[C@]4(C)[C@H]3CC[C@]12C)C(=O)SCCNC(=O)CCNC(=O)[C@H](O)C(C)(C)COP(=O)([O-])OP(=O)([O-])OC[C@H]1O[C@@H](n2cnc3c(N)ncnc32)[C@H](O)[C@@H]1OP(=O)([O-])[O-]; InChIKey ZVFUUGBGZMBUAN-KZNRQMKSSA-J

Synonyms: cholest-4-en--3,24,dione-26-oyl-CoA

MetaCyc CPD-13695

Formed in:
- NAD + 24-hydroxy-3-oxocholest-4-en-26-oyl-CoA <=> NADH + H+ + 3,24-dioxocholest-4-en-26-oyl-CoA (rxn23121, EC 1.1.1.35)
- ATP + CoA + 3,24-dioxo-cholest-4-en-26-oate <=> PPi + AMP + 3,24-dioxocholest-4-en-26-oyl-CoA (rxn23176, EC 6.2.1.-)
Consumed in:
- CoA + 3,24-dioxocholest-4-en-26-oyl-CoA <=> Propionyl-CoA + 3-oxochol-4-en-24-oyl-CoA (rxn23122, EC 2.3.1.176)